MNXR131032: kynurenine--oxoglutarate transaminase

Reaction: L-2-aminoadipate + 4-(2-amino-3-hydroxyphenyl)-2,4-dioxobutanoate = 2-oxoadipate + 3-hydroxy-L-kynurenine
Mass and charge balanced.
Compounds:
- L-2-aminoadipate (MNXM1368894; chebi:58672), C6H10NO4, charge -1, SMILES [NH3+][C@@H](CCCC(=O)[O-])C(=O)[O-]
- 4-(2-amino-3-hydroxyphenyl)-2,4-dioxobutanoate (MNXM4997; chebi:157756), C10H8NO5, charge -1, SMILES NC1=C(C(=O)CC(=O)C(=O)[O-])C=CC=C1O
- 2-oxoadipate (MNXM263; chebi:57499), C6H6O5, charge -2, SMILES O=C([O-])CCCC(=O)C(=O)[O-]
- 3-hydroxy-L-kynurenine (MNXM728564; chebi:58125), C10H12N2O4, charge 0, SMILES NC1=C(O)C=CC=C1C(=O)C[C@H]([NH3+])C(=O)[O-]
EC numbers: 2.6.1.7 (kynurenine--oxoglutarate transaminase)

The same reaction in each source database:
- SABIO-RK 12046: 2-Oxoadipate + 3-Hydroxykynurenine = L-2-Aminoadipate + 4-(2-Amino-3-hydroxyphenyl)-2,4-dioxobutanoate
